Relations of Homo sapiens METTL24 in Comparative Toxicogenomics Database, through Pathway Commons

METTL24 is affected by 2,2',5,5'-tetrachlorobiphenyl [PMID 36804509]; aflatoxin B1 [PMID 30157460]; benzo[a]pyrene [PMID 27901495]; bisphenol A [PMID 31601247]; fulvestrant [PMID 31601247].